Pseudomonas aeruginosa PA14 (BioModels MODEL2205090001): genome-scale metabolic model of Pseudomonas aeruginosa UCBPP-PA14
Description: This model was built with CarveMe version 1.2.2
This is a metabolism model of in SBML format.
Redistribution and use of any part of this model from BiGG Models knowledge-base, with or without modification, are permitted provided that the following conditions are met:
Redistributions of this SBML file must retain the above copyright notice, this list of conditions and the following disclaimer.
Redistributions in a different form must reproduce the above copyright notice, this list of conditions and the following disclaimer in the documentation and/or other materials provided with the distribution.
For specific licensing terms about this particular model and regulations of commercial use, see this model in BiGG Models knowledge-base.

The model has 2021 reactions, 1642 metabolites and 1534 genes. Metabolites by compartment: cytosol 1083, periplasm 285, extracellular space 274.
The model assigns no subsystems; reactions are grouped by the KEGG pathway of their KEGG reaction, so a group may be only a fragment of its pathway.

Subsystems (reactions, genes):
- Reactions with no subsystem: 573, 392
- Transport reactions: 499, 486
- Exchange and demand reactions: 242, 0
- Purine metabolism: 64, 69
- Arginine and proline metabolism: 43, 56
- Pyrimidine metabolism: 41, 36
- Lipopolysaccharide biosynthesis: 30, 26
- Fatty acid biosynthesis: 27, 29
- Fatty acid degradation: 27, 27
- Porphyrin and chlorophyll metabolism: 27, 32
- Cysteine and methionine metabolism: 26, 32
- Alanine, aspartate and glutamate metabolism: 24, 30
- Glycine, serine and threonine metabolism: 24, 38
- Transport: 22, 50
- Pyruvate metabolism: 20, 39
- Glyoxylate and dicarboxylate metabolism: 20, 41
- Phenylalanine, tyrosine and tryptophan biosynthesis: 20, 27
- Carbon fixation pathways in prokaryotes: 17, 36
- Fatty acid elongation: 17, 15
- Glycerophospholipid metabolism: 17, 14
- Methane metabolism: 16, 22
- Amino sugar and nucleotide sugar metabolism: 16, 16
- Valine, leucine and isoleucine biosynthesis: 15, 19
- Butanoate metabolism: 14, 32
- Nicotinate and nicotinamide metabolism: 14, 17
- Pentose phosphate pathway: 13, 16
- Tyrosine metabolism: 13, 15
- Propanoate metabolism: 13, 24
- Glycolysis / Gluconeogenesis: 13, 21
- Benzoate degradation: 12, 26
- Valine, leucine and isoleucine degradation: 12, 18
- Pantothenate and CoA biosynthesis: 12, 15
- Histidine metabolism: 12, 19
- Lysine degradation: 11, 20
- One carbon pool by folate: 11, 14
- Carbon fixation in photosynthetic organisms: 11, 15
- Glutathione metabolism: 11, 17
- Vitamin B6 metabolism: 10, 6
- Terpenoid backbone biosynthesis: 10, 15
- Glycerolipid synthesis: 10, 3
- Folate biosynthesis: 9, 9
- Sulfur metabolism: 9, 20
- Ubiquinone biosynthesis: 9, 10
- beta-Alanine metabolism: 8, 10
- Riboflavin metabolism: 8, 7
- Lysine biosynthesis: 8, 9
- Nitrogen metabolism: 8, 13
- Aminoacyl-tRNA biosynthesis: 8, 9
- Fructose and mannose metabolism: 8, 7
- Citrate cycle (TCA cycle): 7, 11
- Peptidoglycan biosynthesis: 7, 11
- Streptomycin biosynthesis: 7, 8
- Ubiquinone and other terpenoid-quinone biosynthesis: 6, 8
- Tryptophan metabolism: 6, 16
- D-Glutamine and D-glutamate metabolism: 6, 6
- Biosynthesis of siderophore group nonribosomal peptides: 6, 14
- Quorum sensing: 6, 8
- Phenazine biosynthesis: 6, 7
- Tropane, piperidine and pyridine alkaloid biosynthesis: 5, 5
- Pentose and glucuronate interconversions: 5, 10
- Starch and sucrose metabolism: 5, 5
- Oxidative phosphorylation: 5, 11
- Taurine and hypotaurine metabolism: 4, 5
- Glycerolipid metabolism: 4, 7
- Phenylalanine metabolism: 4, 6
- Styrene degradation: 4, 5
- Cyanoamino acid metabolism: 4, 8
- Aminobenzoate degradation: 4, 9
- Inositol phosphate metabolism: 4, 4
- Polyketide sugar unit biosynthesis: 4, 5
- Biosynthesis of unsaturated fatty acids: 3, 3
- C5-Branched dibasic acid metabolism: 3, 7
- Thiamine metabolism: 3, 3
- Glucosinolate biosynthesis: 3, 1
- Biotin metabolism: 3, 3
- Carbon Metabolism: 3, 3
- Alginate synthesis: 3, 8
- Synthesis and degradation of ketone bodies: 2, 9
- D-Alanine metabolism: 2, 4
- Butirosin and neomycin biosynthesis: 2, 2
- Galactose metabolism: 2, 2
- Novobiocin biosynthesis: 2, 2
- Rhamnolipid synthesis: 2, 2
- Phosphonate and phosphinate metabolism: 2, 2
- Tetracycline biosynthesis: 1, 4
- Aflatoxin biosynthesis: 1, 4
- Biosynthesis of type II polyketide products: 1, 1
- Caprolactam degradation: 1, 2
- Polycyclic aromatic hydrocarbon degradation: 1, 2
- Isoquinoline alkaloid biosynthesis: 1, 1
- Atrazine degradation: 1, 8
- Terpenoid biosynthesis: 1, 1
- Biosynthesis of vancomycin group antibiotics: 1, 1
- Ascorbate and aldarate metabolism: 1, 2
- Benzoxazinoid biosynthesis: 1, 2
- Selenoamino acid metabolism: 1, 1
- Penicillin and cephalosporin biosynthesis: 1, 1
- Carbohydrate Metabolism: 1, 1
- Chloroalkane and chloroalkene degradation: 1, 2

Biomass reaction Changed stoichiometry from original (RNA, Glycogen, Formula Wts), scaled: 0.0127329 DATP + 0.0250501 DCTP + 0.0250501 DGTP + 0.0127329 DTTP + 0.161116 CTP + 0.161058 GTP + 0.0818728 UTP + 0.511459 L-Alanine + 0.334718 L-Arginine + 0.116304 L-Asparagine + 0.23376 L-Aspartate + 0.0442179 L-Cysteine + 0.266984 L-Glutamine + 0.188682 L-Glutamate + 0.367824 Glycine + 0.095543 L-Histidine + 0.183382 L-Isoleucine + 0.54511 L-Leucine + 0.12681 L-Lysine + 0.0904991 L-Methionine + 0.155476 L-Phenylalanine + 0.22318 L-Proline + 0.243866 L-Serine + 0.185158 L-Threonine + 0.0656049 L-Tryptophan + 0.111113 L-Tyrosine + 0.300757 L-Valine + 0.181524 Glycogen + 0.0440332 Phosphatidylethanolamine (dihexadecanoyl, n-C16:0) + 0.00190522 Phosphatidylethanolamine (dioctadecanoyl, n-C18:0) + 0.0186792 Phosphatidylethanolamine (dihexadec-9enoyl, n-C16:1) + 0.0627923 Phosphatidylethanolamine (dioctadec-11-enoyl, n-C18:1) + 0.00125238 pe170cyc + 0.00278455 pe190cyc + 0.011562 Phosphatidylglycerol (dihexadecanoyl, n-C16:0) + 0.000388243 Phosphatidylglycerol (dioctadecanoyl, n-C18:0) + 0.00349713 Phosphatidylglycerol (dihexadec-9-enoyl, n-C16:1) + 0.0106414 Phosphatidylglycerol (dioctadec-11-enoyl, n-C18:1) + 0.000729427 pg170cyc + 0.00145885 pg190cyc + 0.00723622 Cardiolipin (tetrahexadecanoyl, n-C16:0) + 0.000348176 Cardiolipin (tetraoctadecanoyl, n-C18:0) + 0.00383481 Cardiolipin (tetrahexadec-9-enoyl, n-C16:1) + 0.0109469 Cardiolipin (tetraoctadec-11-enoyl, n-C18:1) + 0.000494264 clpn170cyc + 0.000900876 clpn190cyc + 0.0629017 Peptidoglycan polymer (n subunits) (Pseudomonas aeruginosa) + 0.0218083 Pseudomonas aeruginosa LPS core + KDO2-lipidA + 0.0760532 Putrescine + 0.000262925 Ubiquinol-9 + 0.000262925 5,10-Methylenetetrahydrofolate + 0.000197197 Coenzyme A + 0.000262925 Thiamine diphosphate + 0.000262925 [2Fe-2S] iron-sulfur cluster + 70.4959 ATP + 66.0235 H2O => 70.4139 H+ + 0.561556 Diphosphate + 70.4139 ADP + 70.4139 Phosphate

Biomass reaction Changed stoichiometry from original (RNA, Glycogen, Formula Wts), scaled: 0.0127329 DATP + 0.0250501 DCTP + 0.0250501 DGTP + 0.0127329 DTTP + 0.161116 CTP + 0.161058 GTP + 0.0818728 UTP + 0.511459 L-Alanine + 0.334718 L-Arginine + 0.116304 L-Asparagine + 0.23376 L-Aspartate + 0.0442179 L-Cysteine + 0.266984 L-Glutamine + 0.188682 L-Glutamate + 0.367824 Glycine + 0.095543 L-Histidine + 0.183382 L-Isoleucine + 0.54511 L-Leucine + 0.12681 L-Lysine + 0.0904991 L-Methionine + 0.155476 L-Phenylalanine + 0.22318 L-Proline + 0.243866 L-Serine + 0.185158 L-Threonine + 0.0656049 L-Tryptophan + 0.111113 L-Tyrosine + 0.300757 L-Valine + 0.181524 Glycogen + 0.044065 Phosphatidylethanolamine (dihexadecanoyl, n-C16:0) + 0.0019066 Phosphatidylethanolamine (dioctadecanoyl, n-C18:0) + 0.0186926 Phosphatidylethanolamine (dihexadec-9enoyl, n-C16:1) + 0.0628377 Phosphatidylethanolamine (dioctadec-11-enoyl, n-C18:1) + 0.00125329 pe170cyc + 0.00278656 pe190cyc + 0.0115703 Phosphatidylglycerol (dihexadecanoyl, n-C16:0) + 0.000388524 Phosphatidylglycerol (dioctadecanoyl, n-C18:0) + 0.00349966 Phosphatidylglycerol (dihexadec-9-enoyl, n-C16:1) + 0.0106491 Phosphatidylglycerol (dioctadec-11-enoyl, n-C18:1) + 0.000729953 pg170cyc + 0.00145991 pg190cyc + 0.00724145 Cardiolipin (tetrahexadecanoyl, n-C16:0) + 0.000348428 Cardiolipin (tetraoctadecanoyl, n-C18:0) + 0.00383758 Cardiolipin (tetrahexadec-9-enoyl, n-C16:1) + 0.0109548 Cardiolipin (tetraoctadec-11-enoyl, n-C18:1) + 0.000494621 clpn170cyc + 0.000901526 clpn190cyc + 0.0629017 Peptidoglycan polymer (n subunits) (Pseudomonas aeruginosa) + 0.0218083 Pseudomonas aeruginosa LPS core + KDO2-lipidA + 0.0760532 Putrescine + 0.000262925 Ubiquinol-9 + 0.000262925 5,10-Methylenetetrahydrofolate + 0.000197197 Coenzyme A + 0.000262925 [2Fe-2S] iron-sulfur cluster + 70.4959 ATP + 66.0235 H2O => 70.4139 H+ + 0.561556 Diphosphate + 70.4139 ADP + 70.4139 Phosphate